# HOXL subclass homeoboxes
Organism: Homo sapiens
Source: HGNC, mainclass

Members (52):
- CDX1, CDX2, CDX4, EVX1, EVX2, GBX1, GBX2, GSX1, GSX2, HOXA1, HOXA10, HOXA11, HOXA13, HOXA2, HOXA3, HOXA4, HOXA5, HOXA6, HOXA7, HOXA9, HOXB1, HOXB13, HOXB2, HOXB3, HOXB4, HOXB5, HOXB6, HOXB7, HOXB8, HOXB9, HOXC10, HOXC11, HOXC12, HOXC13, HOXC4, HOXC5, HOXC6, HOXC8, HOXC9, HOXD1, HOXD10, HOXD11, HOXD12, HOXD13, HOXD3, HOXD4, HOXD8, HOXD9, MEOX1, MEOX2
- MNX1, PDX1